Organism: Homo sapiens
Source: CORUM
Cell line: in vitro
Purification: electron microscopy
Reference: PMID 22232704

Subunits (3):
- ITGB7 (integrin subunit beta 7): Integrin beta-7
- MADCAM1 (mucosal vascular addressin cell adhesion molecule 1): Mucosal addressin cell adhesion molecule 1
- ITGA4 (integrin subunit alpha 4): Integrin alpha-4

Complex: ITGA4-ITGB7-MADCAM1 complex
Ulcerative colitis (UC) and Crohns disease (CD) arechronic idiopathic infammatory bowel diseases (IBDs) for which no medical cure presently exists. Vedolizumabis a humanized immunoglobulin G1 monoclonal antibody directed against the human lymphocyte integrin alpha4beta7.The alpha4beta7 integrin mediates lymphocyte trafficking to the gastrointestinal (GI) mucosa and gut-associated lymphoid tissue through adhesive interaction with mucosal addressin cell adhesion molecule-1 (MAdCAM-1), which is expressed on the endothelium of mesenteric lymph nodes and GI mucosa. (PMID:36400983)
Functions: regulation of leukocyte migration; regulation of lymphocyte migration
Disease: Ulcerative colitis (UC) and Crohn’s disease (CD) (PMID:36400983)
Drugs: Vedolizumab binds to the alpha4beta7 integrin, antagonizing its adherence to MAdCAM-1, and as such, impairs the migration of gut-homing leukocytes into the GI mucosa. Owing to its gut-selective immunomodulatory properties, vedolizumab has been developed as a treatment for Ulcerative colitis and Crohn’s disease (PMID:19509315). Antegren (Natalizumab) is a humanized monoclonal antibody directed against alpha 4-integrin. This antibody binds to the alpha 4 subunit of alpha 4 beta 1-integrin (VLA-4) and alpha 4 beta 7-integrin on leukocytes and blocks the interaction of (these integrins with their ligands (VCAM and MadCAM). (PMID:12243004)
